Organism: Pseudomonas aeruginosa PAO1
Specific function: catalytic activity

## Gene Ontology
Function: catalytic activity

Protein: probable lipase (PA2949)